Caption: Proposed structure and biosynthetic pathway of fucosylated GPL (GPL-S2).
Paper: Characterization of the Fucosylation Pathway in the Biosynthesis of Glycopeptidolipids from Mycobacterium avium Complex . Yuji Miyamoto, et al. J Bacteriol. 2007 Aug;189(15):5515-5522. PMC1951812, F6
Pathway figure: Proposed structure and biosynthetic pathway of fucosylated GPL (GPL-S2)
